Creld2, Lrp1 mouse PMID:32181934
GO-CAM causal activity model. Organism: Mus musculus.
Gene products: Creld2, Lrp1

Steps, upstream to downstream:
1. activity of Creld2 [PMID 32181934]
   is causally upstream of or within step 2 (non-canonical Wnt signaling pathway) [PMID 32181934]
2. non-canonical Wnt signaling pathway
   happens during: skeletal system development [PMID 32181934]
3. activity of Creld2 [PMID 32181934]
   is causally upstream of or within endochondral ossification [PMID 32181934]
4. activity of Creld2 [PMID 32181934]
   is causally upstream of or within multicellular organism growth [PMID 32181934]
5. activity of Creld2 [PMID 32181934]
   is causally upstream of or within bone development [PMID 32181934]
6. activity of Creld2 [PMID 32181934]
   is causally upstream of or within bone mineralization [PMID 32181934]
7. activity of Creld2 [PMID 32181934]
   is causally upstream of or within step 8 (protein folding) [PMID 32181934]
8. protein folding
   input: Lrp1 [PMID 32181934]
9. activity of Creld2 [PMID 32181934]
   is causally upstream of or within step 10 (intracellular protein transport) [PMID 32181934]
10. intracellular protein transport
   input: Lrp1 [PMID 32181934]
11. activity of Lrp1 [PMID 32181934]
   is causally upstream of or within step 12 (gene expression) [PMID 32181934]
12. gene expression
   occurs in: chondrocyte [PMID 32181934]
13. activity of Lrp1 [PMID 32181934]
   is causally upstream of or within transforming growth factor beta receptor signaling pathway [PMID 32181934]